MNXR134106: protein-tyrosine-phosphatase

Reaction: Proteine tyrosine phosphate + H2O = Protein tyrosine + phosphate
Not balanced or not checked.
EC numbers: 3.1.3.48 (protein-tyrosine-phosphatase)

The same reaction in each source database:
- SABIO-RK 9910: H2O + Proteine tyrosine phosphate = Phosphate + Protein tyrosine
